Organism: Homo sapiens

Regulation collected from pathway and interaction resources:
1. Signalling regulators without a cited paper, each inhibits [this gene product]: ZNF267 [Wang]
2. MEF2A (Myocyte-specific enhancer factor 2A) induces transcription of [this gene product] [ENCODE-distal, ExTRI, TRRUST, DoRothEA confidence D; PMID 16873063, 18463162, 19935709]
3. HDAC7 (Histone deacetylase 7) represses transcription of [this gene product] [TRRUST; PMID 16873063, 20693714]
4. AR (Androgen receptor) regulates transcription of [this gene product] [HTRIdb; PMID 20610535]
5. CTCF (Transcriptional repressor CTCF) represses transcription of [this gene product] [ORegAnno, PAZAR, DoRothEA confidence A; PMID 22951020]
6. ETS1 (Protein C-ets-1) induces transcription of [this gene product] [TRRUST, DoRothEA confidence D; PMID 20432469]
7. FOXC1 (Forkhead box protein C1) induces transcription of [this gene product] [SIGNOR; PMID 31650548]
8. FOXO1 (Forkhead box protein O1) induces transcription of [this gene product] [TFactS; PMID 16100571]
9. FOXO3 (Forkhead box protein O3) induces transcription of [this gene product] [TFactS; PMID 16100571]
10. NCOA3 (Nuclear receptor coactivator 3) induces transcription of [this gene product] [GEREDB, TRRUST, DoRothEA confidence D; PMID 18162290]
11. STAT3 (Signal transducer and activator of transcription 3) induces transcription of [this gene product] [TRRUST, DoRothEA confidence D; PMID 16205632]
12. WNT7A (Protein Wnt-7a) induces transcription of [this gene product] [SIGNOR; PMID 29549123]
13. ZNF267 (Zinc finger protein 267) represses transcription of [this gene product] [DoRothEA-A, ExTRI, HTRI, HTRIdb, SIGNOR, TRRUST, DoRothEA confidence A; PMID 16054593]
14. hsa-miR-203a-3p targets the mRNA of [this gene product] [miRTarBase; PMID 21159887]

Intercellular roles and location: ecm, ecm regulator, extracellular, intracellular, receptor, secreted, secreted enzyme, secreted peptidase

Target: MMP10
Identifier: P09238
Protein name: Stromelysin-2